ARL4C: innate immunity interactions
Curated in InnateDB. Organism: Homo sapiens.

- APP interacts with ARL4C (physical association). protein array, PMID 21832049